GPBP1 (GC-rich promoter binding protein 1)
Homo sapiens, CollecTRI2

Regulator class: DNA-binding transcription factor
Content: signed links from curated resources and from text mining of abstracts (ExTRI2); counts in brackets are statements of an increase or a decrease

Activated targets (1):
- INSR (insulin receptor): ExTRI2; PMID 8363571

Targets with no sign in the literature, given a positive sign by the database's default rules (1):
- TOP2A (DNA topoisomerase II alpha): ExTRI2; PMID 14612417
